Epithelial Mesenchymal Transition leads to Increase, Cancer
Key event relationship 3306, AOP-Wiki
Upstream event: Epithelial Mesenchymal Transition
Downstream event: Increase, Cancer

Part of:
- Succinate dehydrogenase inactivation leads to cancer by promoting EMT (AOP 474)